Relations of Homo sapiens CT47A6 in Comparative Toxicogenomics Database, through Pathway Commons

CT47A6 is affected by sodium arsenite [PMID 29301061].